Equation: 2-succinylbenzoyl-CoA + H(+) = 1,4-dihydroxy-2-naphthoyl-CoA + H2O
Left side:
- 2-succinylbenzoyl-CoA [4-(2-carboxyphenyl)-4-oxobutanoyl-CoA(5−)]: CHEBI:57364; formula C32H39N7O20P3S, charge -5; SMILES CC(C)(COP(=O)([O-])OP(=O)([O-])OC[C@H]1O[C@@H](n2cnc3c(N)ncnc32)[C@H](O)[C@@H]1OP(=O)([O-])[O-])[C@@H](O)C(=O)NCCC(=O)NCCSC(=O)CCC(=O)c1ccccc1C(=O)[O-]
- H(+) [hydron]: CHEBI:15378; formula H, charge 1; SMILES [H+]
Right side:
- 1,4-dihydroxy-2-naphthoyl-CoA [1,4-dihydroxy-2-naphthoyl-CoA(4−)]: CHEBI:58897; formula C32H38N7O19P3S, charge -4; SMILES CC(C)(COP(=O)([O-])OP(=O)([O-])OC[C@H]1O[C@@H](n2cnc3c(N)ncnc32)[C@H](O)[C@@H]1OP(=O)([O-])[O-])[C@@H](O)C(=O)NCCC(=O)NCCSC(=O)c1cc(O)c2ccccc2c1O
- H2O [water]: CHEBI:15377; formula H2O, charge 0; SMILES O
Reaction SMILES (left to right): CC(C)(COP(=O)([O-])OP(=O)([O-])OC[C@H]1O[C@@H](N2C=NC3=C2N=CN=C3N)[C@H](O)[C@@H]1OP(=O)([O-])[O-])[C@@H](O)C(=O)NCCC(=O)NCCSC(=O)CCC(=O)C1=C(C(=O)[O-])C=CC=C1.[H+]>>CC(C)(COP(=O)([O-])OP(=O)([O-])OC[C@H]1O[C@@H](N2C=NC3=C2N=CN=C3N)[C@H](O)[C@@H]1OP(=O)([O-])[O-])[C@@H](O)C(=O)NCCC(=O)NCCSC(=O)C1=CC(O)=C2C=CC=CC2=C1O.[H]O[H]
Status: approved, chemically balanced.

Enzymes curated in Swiss-Prot (21 proteins, 21 organisms):
- Bacillus subtilis (strain 168): menB (P23966; experimental; PMID:20643650)
- Escherichia coli (strain K12): menB (P0ABU0; experimental; PMID:20643650, PMID:21830810, PMID:22606952, PMID:23658663)
- Mycobacterium tuberculosis (strain ATCC 25618 / H37Rv): menB (P9WNP5; experimental; PMID:12909628, PMID:20643650, PMID:21830810)
- Mycolicibacterium smegmatis (strain ATCC 700084 / mc(2)155) (Mycobacterium smegmatis): menB (A0QRD3; experimental; PMID:20643650)
- Staphylococcus aureus (strain COL): menB (Q5HH38; experimental; PMID:20643650)
- Arabidopsis thaliana (Mouse-ear cress): MENB (Q8GYN9)
- Cyanidium caldarium (Red alga): menB (Q9TM10)
- Escherichia coli O6:H1 (strain CFT073 / ATCC 700928 / UPEC): menB (P0ABU1; by sequence model)
- Haemophilus influenzae (strain ATCC 51907 / DSM 11121 / KW20 / Rd): menB (P44960; by sequence model)
- Mycobacterium tuberculosis (strain CDC 1551 / Oshkosh): menB (P9WNP4; by sequence model)
- Pasteurella multocida (strain Pm70): menB (Q9CLV5; by sequence model)
- Salmonella typhimurium (strain LT2 / SGSC1412 / ATCC 700720): menB (Q7CQ56; by sequence model)
- Staphylococcus aureus (strain MRSA252): menB (Q6GI37; by sequence model)
- Staphylococcus aureus (strain MSSA476): menB (Q6GAG7; by sequence model)
- Staphylococcus aureus (strain MW2): menB (Q8NXA0; by sequence model)
- Staphylococcus aureus (strain Mu50 / ATCC 700699): menB (Q99V48; by sequence model)
- Staphylococcus aureus (strain N315): menB (Q7A6A9; by sequence model)
- Staphylococcus epidermidis (strain ATCC 12228 / FDA PCI 1200): menB (Q8CPQ4; by sequence model)
- Staphylococcus epidermidis (strain ATCC 35984 / DSM 28319 / BCRC 17069 / CCUG 31568 / BM 3577 / RP62A): menB (Q5HQC3; by sequence model)
- Staphylococcus haemolyticus (strain JCSC1435): menB (Q4L549; by sequence model)
- Staphylococcus saprophyticus subsp. saprophyticus (strain ATCC 15305 / DSM 20229 / NCIMB 8711 / NCTC 7292 / S-41): menB (Q49WG8; by sequence model)

Literature: PMID:12909628

Enzyme classification: EC 4.1.3.36, 1,4-dihydroxy-2-naphthoyl-CoA synthase
Gene Ontology function: GO:0008935 1,4-dihydroxy-2-naphthoyl-CoA synthase activity
Cross-references: EcoCyc NAPHTHOATE-SYN-RXN; MetaCyc NAPHTHOATE-SYN-RXN; KEGG R07263
Rhea entry RHEA:26562.
